Caption: Activation of the canonical Wnt signaling pathway by the breast CSC-specific miRNAs. The canonical Wnt signaling pathway is implicated in both stem cell self-renewal and cancer. The multiple miRNAs dysregulated in the breast CSCs, such as miR-142, miR-146, miR-200, and miR-141, cooperatively activate the Wnt signaling pathway by targeting or upregulating the expression of its components. The activation of the Wnt signaling pathway induces the transcription of the Wnt target genes, including miR-146 and miR-150. miR-150 enhances the proliferation of mammary epithelial cells. Upregulation of miR-146 further enhances the activity of the Wnt signaling pathway in a positive feedback manner.
Paper: MicroRNA Regulation of Human Breast Cancer Stem Cells. Yohei Shimono, et al. J Clin Med. 2016 Jan;5(1):2. PMC4730127, F4
Pathway figure: Activation of the canonical Wnt signaling pathway by the breast CSC-specific miRNAs
